SUN1 (Homo sapiens): relations recorded in PhosphoSitePlus

SUN1 has its phosphorylation controlled by CDK1 [PMID 23749302, 25482198]; PLK1 [PMID 25482198]; PRKCA [PMID 28831067].